EC 1.11.1.8: iodide peroxidase (BRENDA) (part 2 of 2)
Reaction: 2 iodide + H2O2 + 2 H+ = diiodine + 2 H2O
Application in Homo sapiens: medicine (amino acids from TPO region 713-717 are the key residues, recognized by IDR/B-specific anti-TPO autoantibodies in autoimmune thyroid disease. These data are of great importance to rationally design therapeutic peptides able to block undesired autoimmune responses) [Bresson 2004]; analysis (development of an ELISA system for quantitative determination of TPO in biological fluids, based on the use of an analytical pair of monoclonal antibodies, one of which is immobilized on solid phase, the other being present in solution. The use of this system made it possible to determine the biochemical characteristics of immunoaffinity chromatography of the enzyme and propose a new method for obtaining a highly purified preparation of its protein) [Tsyganova 2006]; medicine (R646 and D707 together with R225 constitute a functional epitope within IDR-A, and that residues E604, D620, and D630, together with K627, constitute a functional epitope within IDR-B. The identification of key residues within the autoreactive epitopes will help in understanding the structural basis for the breakdown of immune tolerance to TPO in thyroid autoimmune disease) [Dubska 2006]; medicine (two patients with iodide organification defect caused by two compound heterozygous mutations, c.215delA/c.2422T-->C [p.Q72fsX86/p.C808R] and c.387delC/c.1159G-->A [p.N129fsX208/p.G387R], in the TPO gene and four patients with monoallelic TPO defect. Identification of the molecular basis of this disorder might be helpful for understanding the pathophysiology of congenital hypothyroidism) [Rivolta 2007]; medicine (identification of TPO gene defects in a cohort of patients with thyroid dyshormonogenesis from Slovenia, Bosnia, and Slovakia. The high percentage of single allele mutations implies possible intronic or regulatory TPO gene mutations or monoallelic expression) [Avbelj 2007]; medicine (addition of TPO stain and proliferation marker Ki-67 stain to routine Papanicolaou stain may improve the diagnostic reliability of fine-needle aspiration cytology for follicular carcinoma with high degree of malignancy) [Maruta 2015]; synthesis (expression and purification of recombinant protein from AD-293 cells unsing the aminoterminal cDNA sequence of luciferase protein from Gaussia princeps for secretion. A simplified purification procedure consists of a couple of anionexchange chromatography columns) [Kaur 2018]; medicine (TPO transcripts are present in both normal and cancer tissue samples patients with breast cancer. TPO levels are lower in more advanced cancers. The antigenicity of the immunodominant regions in breast TPO resembles that of thyroid TPO) [Godlewska 2017]
Application in Homo sapiens: medicine (analysis of of TPO immunohistochemical expression in thyroid nodules with signs or symptoms suspicious for malignancy. TPO may be useful in confirming or ruling out benign diseases from differentiated thyroid carcinoma, with the exception of low-risk carcinoma such as minimally invasive follicular carcinoma) [Caballero 2015]; synthesis (baculovirus-mediated expression of a truncated recombinant TPO proteine. The signal peptide from the peptidyl-glycine alpha-amidating monooxygenase significantly promotes the secretion in High Five cells when fused to TPO. An optimized scale-up production procedure for TPOt in a 5-L wave-type bioreactor and subsequent purification achieving a protein purity of >95% give a protein with high sensitivity and specificity in reactions with positive or negative human serum samples via the double-antigen sandwich method) [Lou 2018]; analysis (evaluation of a rapid assay for TPO inhibition, using a stable fluorescent product (Amplex UltraRed). The assay consistently identifies the relative potency of strong to moderate inhibitors and chemicals known to be inactive. Results are less consistent for chemicals reported to be weak inhibitors of rodent TPO) [Dong 2020]
Names used in Homo sapiens: hTPO [Sentchouk 2004]; thyroid peroxidase [Sentchouk 2004, Umeki 2004, Tsyganova 2006, Ehrenshaft 2006, Simm 2009, Palazzolo 2008, Savin 2008, McDonald 2009, Song 2012, Godlewska 2014]; TPO [Masini-Repiso 2004, Bresson 2004, Tsyganova 2006, Ginabreda 2008, Simm 2009, Palazzolo 2008, Savin 2008, McDonald 2009, Cianfarani 2010, Song 2012, Godlewska 2014, Palazzolo 2015, Godlewska 2018]; TPQ [Umeki 2004]; TPOX [Nakagawa 2007]; hrTPO [Schmutzler 2007]; thyroperoxidase [Poncin 2008, Cianfarani 2010, Song 2012]; high-molecular weight-thyroid peroxidase [McDonald 2009]; HMW-TPO [McDonald 2009]

Protein in Sus scrofa: pig, female [Coval 1967, Neary 1984, Ohtaki 1985, Divi 1996, Sugawara 2002]; studied in [Ruf 2006]; TPO (P09933) [Wang 2010, Habza-Kowalska 2019a, Habza-Kowalska 2019b]
Natural substrates and products in Sus scrofa: iodide + H2O2 -> iodine + H2O (iodination and coupling reactions of proteins) [Coval 1967, Neary 1984]; iodide + H2O2 -> iodine + H2O [Ohtaki 1985, Divi 1996, Sugawara 2002]
Substrates and products in Sus scrofa: iodide + H2O2 -> iodine + H2O (highest activity if coupled with glucose-glucose oxidase reaction for H2O2 production) [Coval 1967]; guaiacol + H2O2 + I- -> tetraguaiacol + H2O [Neary 1984, Ohtaki 1985, Divi 1996]; iodide + H2O2 -> iodine + H2O [Neary 1984]; diiodotyrosine + H2O2 + I- -> ? [Ohtaki 1985]; tyrosine + H2O2 + I- -> monoiodotyrosine + diiodotyrosine + H2O [Ohtaki 1985]; biochanin A + H2O2 + I- -> 6,8-diiodobiochanin A + H2O [Divi 1996]
Cofactors in Sus scrofa: heme [Coval 1967, Neary 1984, Wang 2010]; protoheme [Ohtaki 1985]
Activators (+) in Sus scrofa: cumin ethanol extract (activating, and also acts as effective lipoxygenase inhibitor) [Habza-Kowalska 2019a]; green coffee ethanol extract (activating, and also acts as effective lipoxygenase inhibitor) [Habza-Kowalska 2019a]; green tea ethanol extract (activating, and also acts as effective lipoxygenase inhibitor) [Habza-Kowalska 2019a]; mustard ethanol extract (activating, and also acts as effective lipoxygenase inhibitor) [Habza-Kowalska 2019a]
Inhibitors (-) in Sus scrofa: 1-Methyl-2-mercaptoimidazole (competitive with iodide) [Coval 1967]; azide (very effective) [Coval 1967]; glutathione [Coval 1967]; Iodide (above 0.1 mM at pH 5, no inhibition at pH 7) [Coval 1967]; p-Aminobenzoic acid [Coval 1967]; resorcinol [Coval 1967]; sulfathiazole [Coval 1967]; thiocyanate (competitive with iodide) [Coval 1967]; thiouracil [Coval 1967, Neary 1984]; Thiourea [Coval 1967]; Aminotriazole [Neary 1984]; azide [Neary 1984]; cyanide [Neary 1984]; Thiourea (weak) [Neary 1984]; Aminotriazole (very strong) [Ohtaki 1985]; azide (non competitive with H2O2) [Ohtaki 1985]; cyanide (competitive with H2O2) [Ohtaki 1985]; fisetin [Divi 1996]; kaempferol [Divi 1996]; morin [Divi 1996]; myricetin (non competitive with I-) [Divi 1996]; naringenin (non competitive with I-, competitive with H2O2) [Divi 1996]; quercetin [Divi 1996]; rutin [Divi 1996]; inhibited by quinones at concentration above 0.01 mM [Sugawara 2002]; apigenin (uncompetitive, IC50 value 0.406 mg/ml) [Habza-Kowalska 2019a]; catechin (competitive, IC50 value 0.078 mg/ml) [Habza-Kowalska 2019a]; kaempferol (competitive, IC50 value 0.337 mg/ml) [Habza-Kowalska 2019a]; parsley ethanol extract [Habza-Kowalska 2019a]; sinapinic acid (competitive, IC50 value 0.084 mg/ml) [Habza-Kowalska 2019a]; chlorogenic acid (noncompetitive) [Habza-Kowalska 2019b]; quercetin (uncompetitive, rutin and quercetin act additively) [Habza-Kowalska 2019b]; rosmarinic acid (competitive, rutin and rosmarinic acid act additively) [Habza-Kowalska 2019b]; rutin (competitive, rutin and quercetin as well as rutin and rosmarinic acid act additively) [Habza-Kowalska 2019b]
Ki in Sus scrofa: 0.001-0.008 mM for azide (depending on substrate) [Ohtaki 1985]; 0.009 mM for cyanide [Ohtaki 1985]; 0.001 mM for myricetin [Divi 1996]; 0.006 mM for kaempferol [Divi 1996]; 0.007 mM for quercetin [Divi 1996]; 0.007 mM for naringenin [Divi 1996]; 0.013 mM for morin [Divi 1996]
IC50 in Sus scrofa: 0.151 mM for rosmarinic acid (pH 7.4, 37°C) [Habza-Kowalska 2019b]; 0.267 mM for chlorogenic acid (pH 7.4, 37°C) [Habza-Kowalska 2019b]; 0.292 mM for rutin (pH 7.4, 37°C) [Habza-Kowalska 2019b]; 0.447 mM for quercetin (pH 7.4, 37°C) [Habza-Kowalska 2019b]
KM in Sus scrofa: 0.25 mM for I- [Coval 1967]; 0.034 mM for H2O2 [Divi 1996]
Specific activity in Sus scrofa: 32 µmol/min/mg (purified enzyme) [Coval 1967]; 138 µmol/min/mg (purified enzyme with guaiacol as substrate) [Neary 1984]
Function in Sus scrofa: physiological function (thyroid peroxidase is the key enzyme involved in thyroid hormone synthesis) [Wang 2010]
Localisation in Sus scrofa: microsome [Neary 1984]; membrane [Ruf 2006]
Source tissue in Sus scrofa: intestine [Coval 1967]; lymphoid tissue [Coval 1967]; traces of activity in liver, kidney, heart, brain, ovary and muscle [Coval 1967]; salivary gland [Coval 1967]; spleen [Coval 1967]; thyroid gland [Coval 1967, Neary 1984, Ruf 2006, Wang 2010]
Post-translational modification in Sus scrofa: glycoprotein (contains 10% carbohydrate, and four of the five potential glycosylation sites are actually occupied by oligosaccharide units in which mannose and glucosamine are either the sole sugars, or the main ones present) [Ruf 2006]
Variants in Sus scrofa: the single nucleotide polymorphism of A642G in the fourteenth exon of TPO gene is significantly associated with ham weight [Wang 2010]
Molecular weight in Sus scrofa: 64000 Da (gel filtration, analytical ultracentrifugation) [Coval 1967]; different molecular weights found after different preparation procedures [Neary 1984]; 135000 Da (gel filtration, Triton solubilized enzyme) [Neary 1984]; 71000 Da (HPLC gel filtration) [Ohtaki 1985]
pH range in Sus scrofa: 5-7 (activity independent of pH) [Coval 1967]
Storage in Sus scrofa: -20°C, 6-12 months, no loss of activity [Coval 1967]; -20°C, 4 years, no loss of activity [Neary 1984]; -70°C, several months, no loss of activity of partially purified enzyme [Neary 1984]
Names used in Sus scrofa: thyroid peroxidase [Wang 2010]; TPO [Wang 2010]

Protein in Capra hircus: studied in [Mahajani 1973]
Natural substrates and products in Capra hircus: iodide + H2O2 -> iodine + H2O (iodination and coupling reactions of proteins) [Mahajani 1973]; iodide + H2O2 -> iodine + H2O (biosynthesis of thyroid hormones) [Mahajani 1973]
Substrates and products in Capra hircus: iodide + H2O2 -> iodine + H2O [Mahajani 1973]; monoiodotyrosine + H2O2 + I- -> monoiodotyrosine + diiodotyrosine + H2O (product: 90% diiodotyrosine, 6% monoiodotyrosine, determined using radioactive I-) [Mahajani 1973]; o-dianisidine -> ? [Mahajani 1973]; tyrosine + H2O2 + I- -> monoiodotyrosine + diiodotyrosine + H2O (product: ratio 1:4) [Mahajani 1973]
Inhibitors (-) in Capra hircus: azide [Mahajani 1973]; cyanide [Mahajani 1973]; glutathione [Mahajani 1973]; H2O2 (above 0.00065 mM) [Mahajani 1973]; no inhibition with sulfhydryl reacting reagents and p-chloromercuribenzoate [Mahajani 1973]; thiouracil [Mahajani 1973]; Thiourea [Mahajani 1973]
Specific activity in Capra hircus: 31 µmol/min/mg [Mahajani 1973]
Source tissue in Capra hircus: submaxillary gland [Mahajani 1973]
pH optimum in Capra hircus: 4 [Mahajani 1973]
pH range in Capra hircus: 2.5-7.5 (20% of activity at pH 2.5, 70% at pH 7.5) [Mahajani 1973]
Thermal stability in Capra hircus: 20-25 °C (stable at room temperature at pH 4 for 40 min) [Mahajani 1973]
Stability in Capra hircus: sensitive to pronase treatment [Mahajani 1973]
Purification in Capra hircus: partial [Mahajani 1973]

Protein in Rattus norvegicus: studied in [Neary 1984, Lima 2006, Poncin 2008]; Tpo (P14650) [Hassan 2020]
Natural substrates and products in Rattus norvegicus: iodide + H2O2 -> iodine + H2O (iodination and coupling reactions of proteins) [Neary 1984]
Substrates and products in Rattus norvegicus: iodide + H2O2 -> iodine + H2O [Neary 1984]
Cofactors in Rattus norvegicus: heme [Neary 1984]
Inhibitors (-) in Rattus norvegicus: azide [Neary 1984]; cyanide [Neary 1984]; Methimazole [Hassan 2020]; propylthiouracil [Hassan 2020]
Function in Rattus norvegicus: physiological function (treatment of animals with inhibitors propylthiouracil or methimazole decreases thyroid hormone triiodothyronine and tetraiodothyronine levels in the thyroid gland and increases thyroid-stimulating hormone level. Less than 30% inhibition of TPO in vitro is sufficient to reduce serum tetraiodothyronine level by 20%) [Hassan 2020]
Localisation in Rattus norvegicus: membrane (integral membrane protein) [Neary 1984]; microsome [Hassan 2020]
Source tissue in Rattus norvegicus: thyroid gland (TPO activities are similar between pre-pubertal and adult female rats. Estradiol administration does not change enzyme activity in pre-pubertal rats, while in intact adults activity is increased by low or high doses of estradiol) [Lima 2006]; FRTL-5 cell (IL-1alpha/IFNgamma-induced down-regulation of thyroperoxidase is not affected by Th3 cytokines) [Poncin 2008]; PCCL-3 cell (IL-1alpha/IFNgamma-induced down-regulation of thyroperoxidase is not affected by Th3 cytokines) [Poncin 2008]; thyroid gland [Hassan 2020]
Post-translational modification in Rattus norvegicus: glycoprotein [Neary 1984]
Names used in Rattus norvegicus: thyroperoxidase [Lima 2006, Poncin 2008]; TPO [Lima 2006]

Protein in Ascophyllum nodosum: studied in [Verhaeghe 2008]
Substrates and products in Ascophyllum nodosum: Br- + H2O2 + thymol blue -> ? (ordered two-substrate mechanism) [Verhaeghe 2008]; Br- + H2O2 + thymol blue -> dibromothymolsulfonphthalein + ? [Verhaeghe 2008]; I- + H2O2 + thymol blue -> diiodothymolsulfonphthalein + ? [Verhaeghe 2008]
KM in Ascophyllum nodosum: 0.18 mM for I- (in phosphate buffer (100 mM, pH 8.0), at 20°C) [Verhaeghe 2008]; 22 mM for Br- [Verhaeghe 2008]; 22 mM for Br- (in phosphate buffer (100 mM, pH 8.0), at 20°C) [Verhaeghe 2008]
kcat in Ascophyllum nodosum: 71 s-1 for Br- [Verhaeghe 2008]; 71 s-1 for Br- (in phosphate buffer (100 mM, pH 8.0), at 20°C) [Verhaeghe 2008]; 75 s-1 for I- (in phosphate buffer (100 mM, pH 8.0), at 20°C) [Verhaeghe 2008]
Specific activity in Ascophyllum nodosum: an accurate and sensitive colorimetric assay for the titration of haloperoxidase activities is developed. The method is based on the specific increase in absorbance at 620 nm that occurs on the halogenation of thymol blue. The quantitative determination of both iodo- and bromoperoxidase activities with the same assay is now possible [Verhaeghe 2008]
Source tissue in Ascophyllum nodosum: thallus [Verhaeghe 2008]
Purification in Ascophyllum nodosum: ammonium sulfate precipitation and phenyl-Sepharose column chromatography [Verhaeghe 2008]
Names used in Ascophyllum nodosum: bromoperoxidase [Verhaeghe 2008]; vanadium bromoperoxidase [Verhaeghe 2008]; vBPO [Verhaeghe 2008]

Protein in Bos taurus: studied in [Neary 1984]
Natural substrates and products in Bos taurus: iodide + H2O2 -> iodine + H2O (iodination and coupling reactions of proteins) [Neary 1984]
Substrates and products in Bos taurus: guaiacol + H2O2 + I- -> tetraguaiacol + H2O [Neary 1984]; iodide + H2O2 -> iodine + H2O [Neary 1984]
Cofactors in Bos taurus: heme [Neary 1984]
Inhibitors (-) in Bos taurus: azide [Neary 1984]; cyanide [Neary 1984]
Specific activity in Bos taurus: 464 µmol/min/mg (with guaiacol as substrate) [Neary 1984]
Localisation in Bos taurus: membrane (integral membrane protein) [Neary 1984]
Post-translational modification in Bos taurus: glycoprotein [Neary 1984]
Molecular weight in Bos taurus: different molecular weights found after different preparation procedures [Neary 1984]
pH optimum in Bos taurus: 7 (iodide oxidation) [Neary 1984]; 7.4 (guaiacol oxidation) [Neary 1984]

Protein in Mus musculus: studied in [Ruf 2006, Takabayashi 2006]
Natural substrates and products in Mus musculus: hypothyroid dwarfism due to the missense mutation R479C of the thyroid peroxidase gene in the mouse [Takabayashi 2006]
Source tissue in Mus musculus: thyroid gland [Takabayashi 2006]
Variants in Mus musculus: R479C (a novel hypothyroid dwarfism due to the missense mutation R479C of the thyroid peroxidase gene in the mouse) [Takabayashi 2006]
Names used in Mus musculus: thyroid peroxidase [Takabayashi 2006]

References:
[Coval 1967] Coval, M.L.; Taurog, A. Purification and iodinating activity of hog thyroid peroxidase (1967), J. Biol. Chem., 242, 5510-5523.
[Mahajani 1973] Mahajani, M.; Haldar, I.; Datta, A.G. Purification and properties of an iodide peroxidase from submaxillary gland of goat (1973), Eur. J. Biochem., 37, 541-552.
[Neary 1984] Neary, J.T.; Soodak, M.; Maloof, F. Iodination by thyroid peroxidase (1984), Methods Enzymol., 107, 445-475.
[Ohtaki 1985] Ohtaki, S.; Nakagawa, H.; Nakamura, S.; Nakamura, M.; Yamazaki, I. Characterization of hog thyroid peroxidase (1985), J. Biol. Chem., 260, 441-448.
[Divi 1996] Divi, R.L.; Doerge, D.R. Inhibition of thyroid peroxidase by dietary flavonoids (1996), Chem. Res. Toxicol., 9, 16-23.
[Sugawara 2002] Sugawara, M.; Sugawara, Y.; Wen, K.; Giulivi, C. Generation of oxygen free radicals in thyroid cells and inhibition of thyroid peroxidase (2002), Exp. Biol. Med., 227, 141-146.
[Sentchouk 2004] Sentchouk, V.V.; Grintsevich, E.E. Oxidation of benzidine and its derivatives by thyroid peroxidase (2004), Biochemistry, 69, 201-207.
[Masini-Repiso 2004] Masini-Repiso, A.M.; Bonaterra, M.; Spitale, L.; Di Fulvio, M.; Bonino, M.I.; Coleoni, A.H.; Orgnero-Gaisan, E. Ultrastructural localization of thyroid peroxidase, hydrogen peroxide-generating sites, and monoamine oxidase in benign and malignant thyroid diseases (2004), Hum. Pathol., 35, 436-446.
[Bresson 2004] Bresson, D.; Pugniere, M.; Roquet, F.; Rebuffat, S.A.; N-Guyen B.; Cerutti, M.; Guo, J.; McLachlan, S.M.; Rapoport, B.; Estienne, V.; Ruf, J.; Chardes, T.; Peraldi-Roux, S. Directed mutagenesis in region 713-720 of human thyroperoxidase assigns 713KFPED717 residues as being involved in the B domain of the discontinuous immunodominant region recognized by human autoantibodies (2004), J. Biol. Chem., 279, 39058-39067.
[Umeki 2004] Umeki, K.; Kawano, J.i.; Yamamoto, I.; Aratake, Y.; Kotani, T. Comparative analysis and characterization of mutated thyroid peroxidases with disturbance expressed on the cell surface (2004), Mol. Cell. Endocrinol., 223, 77-84.
[Tsyganova 2006] Tsyganova, O.V.; Kiseleva, E.P.; Vashkevich, I.I.; Pryadko, A.G.; Sviridov, O.V. Characteristics of immunoaffinity chromatography and a new method for isolation of human thyroid peroxidase from subcellular fractions of thyroid gland (2006), Appl. Biochem. Microbiol., 42, 210-219.
[Ruf 2006] Ruf, J.; Carayon, P. Structural and functional aspects of thyroid peroxidase (2006), Arch. Biochem. Biophys., 445, 269-277.
[Dubska 2006] Dubska, M.; Banga, J.P.; Plochocka, D.; Hoser, G.; Kemp, E.H.; Sutton, B.J.; Gardas, A.; Gora, M. Structural insights into autoreactive determinants in thyroid peroxidase composed of discontinuous and multiple key contact amino acid residues contributing to epitopes recognized by patients autoantibodies (2006), Endocrinology, 147, 5995-6003.
[Ehrenshaft 2006] Ehrenshaft, M.; Mason, R.P. Protein radical formation on thyroid peroxidase during turnover as detected by immuno-spin trapping (2006), Free Radic. Biol. Med., 41, 422-430.
[Takabayashi 2006] Takabayashi, S.; Umeki, K.; Yamamoto, E.; Suzuki, T.; Okayama, A.; Katoh, H. A novel hypothyroid dwarfism due to the missense mutation Arg479Cys of the thyroid peroxidase gene in the mouse (2006), Mol. Endocrinol., 20, 2584-2590.
[Lima 2006] Lima, L.P.; Barros, I.A.; Lisboa, P.C.; Araujo, R.L.; Silva, A.C.; Rosenthal, D.; Ferreira, A.C.; Carvalho, D.P. Estrogen effects on thyroid iodide uptake and thyroperoxidase activity in normal and ovariectomized rats (2006), Steroids, 71, 653-659.
[Verhaeghe 2008] Verhaeghe, E.; Buisson, D.; Zekri, E.; Leblanc, C.; Potin, P.; Ambroise, Y. A colorimetric assay for steady-state analyses of iodo- and bromoperoxidase activities (2008), Anal. Biochem., 379, 60-65.
[Nakagawa 2007] Nakagawa, T.; Maruyama, K.; Takeyama, H.; Matsunaga, T. Determination of microsatellite repeats in the human thyroid peroxidase (TPOX) gene using an automated gene analysis system with nanoscale engineered biomagnetite (2007), Biosens. Bioelectron., 22, 2276-2281.
[Rivolta 2007] Rivolta, C.M.; Louis-Tisserand, M.; Varela, V.; Gruneiro-Papendieck, L.; Chiesa, A.; Gonzalez-Sarmiento, R.; Targovnik, H.M. Two compound heterozygous mutations (c.215delA/c.2422T-->C and c.387delC/c.1159G-->A) in the thyroid peroxidase gene responsible for congenital goitre and iodide organification defect (2007), Clin. Endocrinol. (Oxf.), 67, 238-246.
[Schmutzler 2007] Schmutzler, C.; Bacinski, A.; Gotthardt, I.; Huhne, K.; Ambrugger, P.; Klammer, H.; Schlecht, C.; Hoang-Vu, C.; Grueters, A.; Wuttke, W.; Jarry, H.; Koehrle, J. The ultraviolet filter benzophenone 2 interferes with the thyroid hormone axis in rats and is a potent in vitro inhibitor of human recombinant thyroid peroxidase (2007), Endocrinology, 148, 2835-2844.
[Poncin 2008] Poncin, S.; Lengele, B.; Colin, I.M.; Gerard, A.C. Differential interactions between Th1/Th2, Th1/Th3, and Th2/Th3 cytokines in the regulation of thyroperoxidase and dual oxidase expression, and of thyroglobulin secretion in thyrocytes in vitro (2008), Endocrinology, 149, 1534-1542.
[Avbelj 2007] Avbelj, M.; Tahirovic, H.; Debeljak, M.; Kusekova, M.; Toromanovic, A.; Krzisnik, C.; Battelino, T. High prevalence of thyroid peroxidase gene mutations in patients with thyroid dyshormonogenesis (2007), Eur. J. Endocrinol., 156, 511-519.
[Ginabreda 2008] Ginabreda, M.G.; Cardoso, L.C.; Nobrega, F.M.; Ferreira, A.C.; Goncalves, M.D.; Vaisman, M.; Carvalho, D.P. Negative correlation between thyroperoxidase and dual oxidase H2O2-generating activities in thyroid nodular lesions (2008), Eur. J. Endocrinol., 158, 223-227.
[Simm 2009] Simm, D.; Pfarr, N.; Pohlenz, J.; Prawitt, D.; Doerr, H.G. Two novel mutations in the human thyroid peroxidase (TPO) gene: genetics and clinical findings in four children (2009), Acta Paediatr., 98, 1057-1061.
[Palazzolo 2008] Palazzolo, D.L.; Jansen, K.P. The minimal arsenic concentration required to inhibit the activity of thyroid peroxidase activity in vitro (2008), Biol. Trace Elem. Res., 126, 49-55.
[Savin 2008] Savin, S.; Cvejic, D.; Isic, T.; Paunovic, I.; Tatic, S.; Havelka, M. Thyroid peroxidase and galectin-3 immunostaining in differentiated thyroid carcinoma with clinicopathologic correlation (2008), Hum. Pathol., 39, 1656-1663.
[McDonald 2009] McDonald, D.O.; Pearce, S.H. Thyroid peroxidase forms thionamide-sensitive homodimers: relevance for immunomodulation of thyroid autoimmunity (2009), J. Mol. Med., 87, 971-980.
[Wang 2010] Wang, Y.; Zhao, X.; Jiang, X.; Hua, X.; Xu, N. Molecular characterization of thyroid peroxidase gene in porcine (Sus scrofa) (2010), J. Genet. Genomics, 37, 381-388.
[Cianfarani 2010] Cianfarani, F.; Baldini, E.; Cavalli, A.; Marchioni, E.; Lembo, L.; Teson, M.; Persechino, S.; Zambruno, G.; Ulisse, S.; Odorisio, T.; DArmiento, M. TSH receptor and thyroid-specific gene expression in human skin (2010), J. Invest. Dermatol., 130, 93-101.
[Song 2012] Song, M.; Kim, Y.J.; Park, Y.K.; Ryu, J.C. Changes in thyroid peroxidase activity in response to various chemicals (2012), J. Environ. Monit., 14, 2121-2126.
[Godlewska 2014] Godlewska, M.; Gora, M.; Buckle, A.M.; Porebski, B.T.; Kemp, E.H.; Sutton, B.J.; Czarnocka, B.; Banga, J.P. A redundant role of human thyroid peroxidase propeptide for cellular, enzymatic, and immunological activity (2014), Thyroid, 24, 371-382.
[Palazzolo 2015] Palazzolo, D.L.; Ely, E.A. Arsenic trioxide and reduced glutathione act synergistically to augment inhibition of thyroid peroxidase activity in vitro (2015), Biol. Trace Elem. Res., 165, 110-117 .
[Maruta 2015] Maruta, J.; Hashimoto, H.; Yamashita, H.; Noguchi, H.; Noguchi, S.; Kobayashi, T.K.; Tsuneoka, H.; Takahashi, M. Value of thyroid specific peroxidase and Ki-67 stains in preoperative cytology for thyroid follicular tumors (2015), Diagn. Cytopathol., 43, 202-209 .
[Kaur 2018] Kaur, P.; Patil, H.; Bhanushali, P.; Badgujar, S.; Gupta, A. Purification of recombinant human thyroid peroxidase (hTPO) from AD293 mammalian cells (2018), Int. J. Biol. Macromol., 106, 87-94 .
[Godlewska 2017] Godlewska, M.; Arczewska, K.; Rudzinska, M.; Lyczkowska, A.; Krasuska, W.; Hanusek, K.; Ruf, J.; Kiedrowski, M.; Czarnocka, B. Thyroid peroxidase (TPO) expressed in thyroid and breast tissues shows similar antigenic properties (2017), PLoS ONE, 12, e0179066 .
[Caballero 2015] Caballero, Y.; Lopez-Tomassetti, E.M.; Favre, J.; Santana, J.R.; Cabrera, J.J.; Hernandez, J.R. The value of thyroperoxidase as a prognostic factor for differentiated thyroid cancer - a long-term follow-up study (2015), Thyroid Res., 8, 12 .
[Habza-Kowalska 2019a] Habza-Kowalska, E.; Gawlik-Dziki, U.; Dziki, D. Mechanism of action and interactions between thyroid peroxidase and lipoxygenase inhibitors derived from plant sources (2019), Biomolecules, 9, 663 .
[Habza-Kowalska 2019b] Habza-Kowalska, E.; Kaczor, A.A.; Zuk, J.; Matosiuk, D.; Gawlik-Dziki, U. Thyroid peroxidase activity is inhibited by phenolic compounds - impact of interaction (2019), Molecules, 24, 2766 .
[Godlewska 2018] Godlewska, M.; Krasuska, W.; Czarnocka, B. Biochemical properties of thyroid peroxidase (TPO) expressed in human breast and mammary-derived cell lines (2018), PLoS ONE, 13, e0193624 .
[Lou 2018] Lou, Y.; Ji, G.; Liu, Q.; Wang, P.; Zhang, R.; Zhang, Y.; Liu, X. Secretory expression and scale-up production of recombinant human thyroid peroxidase via baculovirus/insect cell system in a wave-type bioreactor (2018), Protein Expr. Purif., 149, 7-12 .
[Dong 2020] Dong, H.; Godlewska, M.; Wade, M.G. A rapid assay of human thyroid peroxidase activity (2020), Toxicol. In Vitro, 62, 104662 .
[Hassan 2020] Hassan, I.; El-Masri, H.; Ford, J.; Brennan, A.; Handa, S.; Paul Friedman, K.; Gilbert, M.E. Extrapolating in vitro screening assay data for thyroperoxidase inhibition to predict serum thyroid hormones in the rat (2020), Toxicol. Sci., 173, 280-292 .